Reaction: H2O + 6-alpha-(1-Hydroxy-1-methylethyl)-penicillanate <-> Substituted beta-amino acid (SABIO-RK)
MetaNetX Reaction: MNXR132818

Treponema pallidum: beta-lactamase (EC 3.5.2.6), TP_0574 (P29723). Source: A novel beta-lactamase activity from a penicillin-binding protein of Treponema pallidum and why syphilis is still treatable with penicillin (PMID 14747460).
  6-alpha-(1-Hydroxy-1-methylethyl)-penicillanate + H2O => Substituted beta-amino acid; rate law Michaelis-Menten; recombinant; pH 7.4, 22 °C; kcat/Km(6-alpha-(1-Hydroxy-1-methylethyl)-penicillanate) 3.8e-05 ± 1.6e-05 M^-1 s^-1, concentration(6-alpha-(1-Hydroxy-1-methylethyl)-penicillanate) 2e-06 to 5e-05 M, kcat 8 s^-1, Km(6-alpha-(1-Hydroxy-1-methylethyl)-penicillanate) 2.08e-05 M, concentration(unknown compound) 2e-08 M